Organism: Bos taurus
Type: enzyme
General function: Involved in heme binding

Associated metabolites
Iron; Oxygen; Heme

Protein: Hemoglobin, theta 1 (gene HBQ1, UniProt A1A4Q7, BMDBP01523)